Text mining of the figure suggests these Homo sapiens genes: MAPK1, MAPK3, AKT1, SART3, MAP2K1, IRS4, AKT2, AKT3, MAP2K2, IRS2, IRS1

Caption: Shown are the two major insulin signaling pathways. In muscle, the phosphatidylinositol 3-kinase (PI3K)/Akt pathway controls many metabolic responses including glucose transport and protein degradation. Activated insulin receptors phosphorylate the insulin receptor substrate (IRS) proteins. The PI3K p85 regulatory subunit binds to the phosphorylated IRS protein and recruits the PI3K p110 catalytic subunit. The PI3K complex forms phosphatidylinositol (3,4,5) triphosphate which then activates Akt. Akt serves as a nexus enzyme that phosphorylates a variety of downstream effectors. The activated insulin receptor also stimulates a parallel signaling cascade of kinases called the MEK/ERK pathway. Pathway signaling is initiated by the IRS proteins. It ultimately controls many cellular processes involved in cell growth and survival.
Paper: Muscle Atrophy in Chronic Kidney Disease Results from Abnormalities in Insulin Signaling. S. Russ Price, et al. J Ren Nutr. ;20(5 Suppl):S24-S28. PMC2937009, F2
Pathway figure: Muscle Atrophy in Chronic Kidney Disease Results from Abnormalities in Insulin Signaling
